Bromcresol Green
Homo sapiens, Comparative Toxicogenomics Database, MeSH D001961

Bromcresol Green affects the folding of protein:
- ALB (PMID 36436547)

Interactions in context:
- ALB protein binds to Bromcresol Green (PMID 36436547)
- Benzene metabolite inhibits the reaction [ALB protein binds to Bromcresol Green] (PMID 36436547)
- quinone inhibits the reaction [ALB protein binds to Bromcresol Green] (PMID 36436547)
